Relations of Homo sapiens TM2D3 in Comparative Toxicogenomics Database, through Pathway Commons

TM2D3 is affected by 2-methylcholine [PMID 21179406]; Silver [PMID 26014281]; all-trans-retinoic acid [PMID 23724009]; benzo[a]pyrene [PMID 27901495]; bortezomib [PMID 20977926]; copper(II) sulfate [PMID 19549813]; cyclosporin A [PMID 20106945]; diazinon [PMID 22964155]; dicrotophos [PMID 28302478]; doxorubicin [PMID 29803840]; formaldehyde [PMID 20655997]; lead(0) [PMID 28903495]; leflunomide [PMID 28988120]; menadione [PMID 20044591]; phenylmercury acetate [PMID 26272509]; potassium chromate [PMID 22714537]; quercetin [PMID 21632981]; sunitinib [PMID 31533062]; valproic acid [PMID 23179753, 29154799].